Zinc transporter 4 (gene SLC30A4, UniProt O14863, HMDBP12039, locus 15q21.1); also called ZnT-4, Solute carrier family 30 member 4

Organism: Homo sapiens
Specific function: Probably involved in zinc transport out of the cytoplasm, maybe by sequestration into an intracellular compartment.

Gene Ontology
Biological process: response to zinc ion; zinc ion homeostasis; regulation of sequestering of zinc ion; response to vitamin A; lactation; response to toxin
Cellular component: integral to membrane; cytoplasmic membrane-bounded vesicle; endosome membrane; late endosome
Molecular function: zinc ion transmembrane transporter activity